Review on molnupiravir as a promising oral drug for the treatment of COVID-19
Review on molnupiravir as a promising oral drug for the treatment of COVID-19. Elham Zarenezhad, et al. Med Chem Res. 2022;31(2):232-243. PMC8721938, SF6

The pathway of cytidine to molnupiravir in three or four steps by Snead et al.
